Rgs7bp (MGI:MGI:106334)
GO-CAM causal activity model. Organism: Mus musculus.

Annotated activities:
- Rgs7bp acts causally upstream of or within G protein-coupled receptor signaling pathway [direct assay: PMID 15897264]
- Rgs7bp has protein binding; input Rgs9 [physical interaction: PMID 15897264]
- Rgs7bp has protein binding; input Rgs7 [physical interaction: PMID 15897264]
- Rgs7bp has protein binding; input Rgs11 [physical interaction: PMID 15897264]
- Rgs7bp has protein binding; input Rgs6 [physical interaction: PMID 15897264]
Other statements:
- Rgs7bp (located in cytoplasm) [direct assay: PMID 15897264]
- Rgs7bp (located in nucleus) [direct assay: PMID 15897264]
- Rgs7bp (located in plasma membrane) [direct assay: PMID 15897264]